Organism: Arabidopsis thaliana
Source: PlantGSEA

Genes (381):
AAE14, ABCB26, ABCG5, ACD32.1, ACL, ACP4, AGL87, AK3, AOC1, APE2, APL1, APT3, ASN2, AT1G02300, AT1G04350, AT1G04800, AT1G06650, AT1G06830, AT1G07440, AT1G07700, AT1G08180, AT1G11300, AT1G11850, AT1G12250, AT1G15260,
AT1G18020, AT1G18060, AT1G21500, AT1G22630, AT1G22690, AT1G23130, AT1G23390, AT1G24530, AT1G26220, AT1G27480, AT1G28570, AT1G29660, AT1G29700, AT1G30260, AT1G31920, AT1G33590, AT1G33600, AT1G33811, AT1G35290, AT1G49010, AT1G49750, AT1G49975, AT1G50730, AT1G51110, AT1G51400,
AT1G51805, AT1G52220, AT1G54050, AT1G54500, AT1G54820, AT1G56500, AT1G60000, AT1G63880, AT1G65230, AT1G65900, AT1G66130, AT1G67400, AT1G67700, AT1G69160, AT1G69523, AT1G73110, AT1G74070, AT1G74730, AT1G75460, AT1G76110, AT1G76450, AT1G78460, AT1G78995, AT1G80640, AT2G04039,
AT2G17972, AT2G21185, AT2G21960, AT2G26500, AT2G29290, AT2G29360, AT2G30540, AT2G34460, AT2G34510, AT2G36145, AT2G40020, AT2G40960, AT2G42190, AT2G42220, AT2G42690, AT2G43530, AT2G43550, AT2G43560, AT2G43800, AT2G44210, AT2G45850, AT3G01060, AT3G02690, AT3G05180, AT3G05600,
AT3G05730, AT3G06470, AT3G08920, AT3G10060, AT3G14760, AT3G15570, AT3G16660, AT3G19000, AT3G19030, AT3G19480, AT3G19800, AT3G19850, AT3G23080, AT3G46490, AT3G46540, AT3G46630, AT3G47070, AT3G47250, AT3G47380, AT3G47560, AT3G48200, AT3G48420, AT3G50270, AT3G50685, AT3G52070,
AT3G53190, AT3G56080, AT3G59340, AT3G59780, AT3G61310, AT3G61870, AT3G62550, AT3G62820, AT4G00750, AT4G02530, AT4G02850, AT4G02920, AT4G10060, AT4G11320, AT4G13220, AT4G13500, AT4G17245, AT4G17470, AT4G17810, AT4G18740, AT4G22730, AT4G23680, AT4G24780, AT4G24930, AT4G28030,
AT4G28080, AT4G28706, AT4G28780, AT4G31805, AT4G33666, AT4G34220, AT4G37080, AT4G37550, AT5G01015, AT5G02160, AT5G02760, AT5G02940, AT5G03350, AT5G11070, AT5G12110, AT5G16010, AT5G16030, AT5G17670, AT5G19940, AT5G22390, AT5G25840, AT5G27290, AT5G35170, AT5G36790, AT5G37360,
AT5G38020, AT5G38520, AT5G38980, AT5G41050, AT5G43745, AT5G44520, AT5G44580, AT5G44680, AT5G48790, AT5G51010, AT5G53880, AT5G55450, AT5G57040, AT5G58330, AT5G59250, AT5G61520, ATPC1, ATPD, ATTPPA, BBX14, BBX27, bHLH071, CA1, CAB3, CAO,
CaS, CBL10, CCL, CHLI1, CHLI2, CHLM, CHUP1, CP5, CRB, CRD1, CRK30, CRR3, CRR42, CSLA11, CSP41A, CXIP1, CYCD3;1, CYP38, CYP708A3, DBE1, DCF, DEG1, DEG5, DGD1, DiT1,
DRT112, EFE, ENH1, EPF2, ESM1, EXPA5, EXPA6, FAH1, FAO3, FAP3, FBA1, FBA2, FED A, FHY1, FNR1, FNR2, FUG1, G6PD1, GAPA, GAPA-2, GAPB, GASA6, GBF6, GBSS1, GER1,
GLDP1, GLR3.4, GLTP3, GLU1, GSTU18, HB2, HCEF1, HCF244, HDA14, HEME1, HEME2, HIPL2, HPR, IGMT4, iqd21, IQD24, JR1, KCS14, LAX1, LAZ5, LBD21, LHCA2, LHCA3, LHCA4, Lhca5,
Lhca6, LHCB4.1, LHCB5, LHCB6, LOL1, LP1, LQY1, LTL1, MEE47, MES9, MFP1, MLP423, NDF5, NdhL, NdhN, NdhS, NEET, NF-YB3, NFU3, NIA1, NTRC, OFP16, OHP, OHP2, PAP3,
PCB2, PDE334, PETC, PETE1, PGR5, PGR5-LIKE A, PHT2;1, PME5, PnsB1, PnsB3, PnsB4, PnsB5, PnsL1, PnsL2, PnsL3, PnsL4, POR C, PPD1, PPL1, PPOX, PSAD-1, PSAD-2, PSAE-1, PSAE-2, PSAF,
PSAG, PSAH-1, PSAH2, PSAK, PSAL, PSAN, PSAO, PSB27, PSB28, PSBO1, PSBO2, PSBP-1, PSBQ-2, PSBQA, PSBR, PSBTN, PSBW, PSBX, PSBY, PSI-P, PTAC16, RCA, RLM3, RLP54, RP1,
RR16, SCPL13, SCRM2, SFP2, SHM1, sks9, SNG1, SVL2, TAPX, TBL10, TBL45, TCP10, TCP3, THI1, THIC, TI2, Tic62, TL29, TLP18.3, TROL, TRX-M4, TRXF1, TRXF2, UGP3, UGT85A1,
UGT88A1, VTE5, XTH6, YCF37, ZFN3, ZKT

Gene set: LEIVAR_SSTF-C4_WT-R1-WT-RC-PIFQ-D/WT-D_UP
Induced SSTF Class 4 genes that are Induced in WT-R1, WT-Rc and/or pifq-D relative to WT-D.  (Dataset3 PubmedID:19920208)
Collection: Literature
